urea transport system permease protein
KEGG ortholog K11960
Symbol: urtB

[Pathways]
ABC transporters (map02010)

[Functional classification]
KEGG Orthology (KO) > Brite Hierarchies > Protein families: signaling and cellular processes > Transporters
Transporters > ABC transporters, prokaryotic type > Phosphate and amino acid transporters > Urea transporter

[Genes in model organisms]
Pseudomonas aeruginosa PAO1: PA4859
Synechocystis sp. PCC 6803: livH

[Cross-references]
COG: COG0559
TC: 3.A.1.4.4 3.A.1.4.5

[References]
Valladares A et al. An ABC-type, high-affinity urea permease identified in cyanobacteria. Mol Microbiol 43:703-15 (2002) doi:10.1046/j.1365-2958.2002.02778.x
Beckers G et al. Molecular identification of the urea uptake system and transcriptional analysis of urea transporter- and urease-encoding genes in Corynebacterium glutamicum. J Bacteriol 186:7645-52 (2004) doi:10.1128/JB.186.22.7645-7652.2004
